EC 1.11.1.3: fatty-acid peroxidase (BRENDA)
Synonyms: fatty acid peroxidase, long chain fatty acid peroxidase

Protein in Arachis hypogaea: studied in [Martin 1959]
Natural substrates and products in Arachis hypogaea: palmitate + H2O2 -> pentadecanal + CO2 + H2O (breakdown of long chain fatty acids) [Martin 1959]
Substrates and products in Arachis hypogaea: oxidizes long chain fatty acids, produces CO2 and long chain aldehyde [Martin 1959]; palmitate + H2O2 -> pentadecanal + CO2 + H2O [Martin 1959]
Inhibitors (-) in Arachis hypogaea: 1,2,4-Triazole [Martin 1959]; CO (light-dependent inhibition) [Martin 1959]; cyanide [Martin 1959]; imidazole [Martin 1959]; imidazole derivates are also inhibitory, weaker inhibition than imidazole [Martin 1959]
Ki in Arachis hypogaea: 0.0002 mM for imidazole [Martin 1959]
KM in Arachis hypogaea: 0.0009 mM for palmitate [Martin 1959]
Localisation in Arachis hypogaea: mitochondrion [Martin 1959]
Source tissue in Arachis hypogaea: cotyledon (taken from germinating peanut) [Martin 1959]
pH optimum in Arachis hypogaea: 7.5 [Martin 1959]
Thermal stability in Arachis hypogaea: 55 °C (only traces of activity after 5 min) [Martin 1959]
Storage in Arachis hypogaea: -5°C, 3 month, 10% loss of activity [Martin 1959]

Protein in Pisum sativum: studied in [Saffert 2000]
Natural substrates and products in Pisum sativum: palmitate + H2O2 -> pentadecanal + CO2 + H2O [Saffert 2000]
Substrates and products in Pisum sativum: lauric acid + H2O2 -> undecanal + CO2 + H2O [Saffert 2000]; palmitate + H2O2 -> pentadecanal + CO2 + H2O (product: (R)-2-hydroxypalmitic acid and pentadecanoic acid also detected as products) [Saffert 2000]
KM in Pisum sativum: 0.055 mM for lauric acid [Saffert 2000]
Specific activity in Pisum sativum: 2.9 µmol/min/mg (purified enzyme with lauric acid as substrate) [Saffert 2000]
Subunits in Pisum sativum: dimer (alpha,beta, 1 * 70000 + 1 * 50000, 70 kD subunit shows EC 1.11.1.3 activity, 50 kD subunit shows NAD+ oxidoreductase activity) [Saffert 2000]
Molecular weight in Pisum sativum: 50000 Da (alpha,beta, 1 * 70000 + 1 * 50000, 70 kD subunit shows EC 1.11.1.3 activity, 50 kD subunit shows NAD+ oxidoreductase activity) [Saffert 2000]; 70000 Da (alpha,beta, 1 * 70000 + 1 * 50000, 70 kD subunit shows EC 1.11.1.3 activity, 50 kD subunit shows NAD+ oxidoreductase activity) [Saffert 2000]
pH optimum in Pisum sativum: 7.4 [Saffert 2000]
pH range in Pisum sativum: 6.8-8 (highest activity) [Saffert 2000]

Protein in Carthamus tintorius: studied in [Martin 1959]
Natural substrates and products in Carthamus tintorius: palmitate + H2O2 -> pentadecanal + CO2 + H2O (breakdown of long chain fatty acids) [Martin 1959]
Substrates and products in Carthamus tintorius: oxidizes long chain fatty acids, produces CO2 and long chain aldehyde [Martin 1959]; palmitate + H2O2 -> pentadecanal + CO2 + H2O [Martin 1959]

Protein in no activity in Glycine max / no activity in Helianthus annuus / no activity in Lupinus luteus / no activity in Rattus norvegicus / no activity in Ricinus communis: studied in [Martin 1959]

References:
[Martin 1959] Martin, R.O.; Stumpf, P.K. Fat metabolism in higher plants: XII alpha-Oxidation of long chain fatty acids (1959), J. Biol. Chem., 234, 2548-2554.
[Saffert 2000] Saffert, A.; Hartmann-Schreier, J.; Schon, A.; Schreier, P. A dual function alpha-dioxygenase-peroxidase and NAD+ oxidoreductase active enzyme from germinating pea rationalizing alpha-oxidation of fatty acids in plants (2000), Plant Physiol., 123, 1545-1551.